haloperidol
Type: synthetic organic, approved drug

Targets:
1. 5-HT1A receptor [HTR1A] (antagonist; pKi 5.7-5.8; human; PMID 9760039, 9067310, 8935801, 9732398)
2. 5-HT1D receptor [HTR1D] (antagonist; pKi 6.6; human; PMID 8935801)
3. 5-HT2A receptor [Htr2a] (antagonist; pKi 7.4; rat; PMID 9655845)
4. 5-HT2A receptor [HTR2A] (antagonist; pKi 6.7-7.3; human; PMID 8935801, 9732398, 12629531, 15102927, 18308814)
5. 5-HT2B receptor [HTR2B] (antagonist; pKi 5.8-6.4; human; PMID 9459568)
6. 5-HT7 receptor [HTR7] (antagonist; pKi 6.3-6.6; human; PMID 9298538)
7. 5-HT7 receptor [Htr7] (antagonist; pKi 6.3-6.6; rat; PMID 8997630, 7908055, 8397408)
8. 5-HT7 receptor [Htr7] (antagonist; pKi 6.3; mouse; PMID 8394987)
9. D1 receptor [DRD1] (antagonist; pKi 7.6-8.2; human; PMID 1826762, 18308814)
10. D2 receptor [Drd2] (antagonist; pKi 8.3; rat; PMID 1975644)
11. D2 receptor [DRD2] (antagonist, family selective; pKi 7.4-8.8; human; PMID 8301582, 7907989, 1354163, 7664822, 7862709)
12. D3 receptor [DRD3] (antagonist, family selective; pKi 7.5-8.6; human; PMID 8301582, 1354163, 7862709, 18308814)
13. D3 receptor [Drd3] (antagonist; pKi 7.0; rat; PMID 1975644)
14. D4 receptor [DRD4] (antagonist, family selective; pKi 8.7-8.8; human; PMID 8102973, 7862709, 18308814)
15. D5 receptor [DRD5] (antagonist; pKi 6.3; human; PMID 1826762)
16. H1 receptor [HRH1] (antagonist; pKi 5.7-6.1; human; PMID 8935801, 12629531)
17. TAS2R10 [TAS2R10] (agonist; human; PMID 20022913)
18. Kir3.2 [Kcnj6] (gating inhibitor, antagonist; pEC50 4.1; mouse; PMID 10780978)
19. Kv10.1 [KCNH1] (channel blocker; pIC50 6.2; human; PMID 12522086)